MIBiG BGC0000337: destruxin A

Organism: Metarhizium robertsii ARSEF 23 (NCBI taxon 655844)
Biosynthetic class: NRPS, Type I (release by hydrolysis)
Locus: GL698760.1. Evidence linking the locus to the compound: Knock-out studies
Annotation: completeness complete, quality questionable.

Compounds
- destruxin A: C29H47N5O7, 577.3475 Da; SMILES [H][C@@]12CCCN1C(=O)[C@@H](CC=C)OC(=O)CCNC(=O)[C@H](C)N(C)C(=O)[C@H](C(C)C)N(C)C(=O)[C@@H](NC2=O)[C@@H](C)CC; bioactivity: cytotoxic at 2.17 micromolar, insecticidal at 0.2 µg/mL; database ids npatlas:NPA09673

The metabolite destruxins are used by the fungus to evade insect host immunities

Genes, in cluster order
- MAA_10031 (487 aa, + strand): benzoylformate decarboxylase. predicted role: biosynthetic, additional; domains TPP_enzyme_N, TPP_enzyme_C
- MAA_10032 (563 aa, - strand)
- MAA_10033 (1469 aa, - strand). predicted role: biosynthetic, additional; domain order cMT - PKS_ER - PKS_KR - PKS_PP
- MAA_10034 (513 aa, + strand). predicted role: biosynthetic, additional; domains p450
- MAA_10035 (484 aa, + strand). predicted role: biosynthetic, additional; domains p450
- MAA_10036 (2139 aa, + strand). predicted role: biosynthetic; domain order AMP-binding - PCP - Condensation_DCL - AMP-binding - PCP - Condensation_LCL
- MAA_10037 (503 aa, + strand). predicted role: biosynthetic, additional; domains p450
- MAA_10038 (713 aa, + strand)
- MAA_10039 (365 aa, - strand). domain order Aminotran_4
- MAA_10040 (263 aa, - strand)
- MAA_10041 (559 aa, - strand). predicted role: biosynthetic, additional; domains PF00561
- MAA_10042 (319 aa, + strand). predicted role: biosynthetic, additional; domains PhyH
- DtxS1 (MAA_10043; 7898 aa, - strand): non-ribosomal peptide synthetase. predicted role: biosynthetic; domain order AMP-binding - PCP - Condensation_DCL - AMP-binding - PCP - Epimerization - Condensation_DCL - AMP-binding - PCP - Condensation_DCL - AMP-binding - PCP - Condensation_LCL - AMP-binding - nMT - PCP - Condensation_LCL - AMP-binding - nMT - PCP - Condensation_DCL
- DtxS2 (MAA_10044; 538 aa, - strand): benzoate 4-monooxygenase cytochrome P450. predicted role: biosynthetic, additional; domains p450
- DtxS3 (MAA_10045; 384 aa, + strand): aldo-keto reductase. predicted role: biosynthetic, additional
- DtxS4 (MAA_10046; 495 aa, + strand): glutamate decarboxylase. predicted role: biosynthetic, additional; domain order Aminotran_5
- MAA_10047 (361 aa, - strand)
- MAA_10048 (1332 aa, + strand). predicted role: transport
- MAA_10049 (82 aa, + strand)
- MAA_10050 (371 aa, + strand). predicted role: transport
- MAA_10051 (258 aa, - strand)

Assembly line
Modules named Unk have no recorded position, so they may be out of order or listed twice.
Module Unk01 on DtxS1 (NRPS type1): adenylation selecting beta-alanine [Structure-based inference [PMID 22232661]]
Module Unk02 on DtxS1 (NRPS type1): adenylation selecting 2-hydroxypent-4-enoic acid, 2-hydroxy-4-methylpentanoic acid, 2,4-dihydroxypentanoic acid, 2,5-dihydroxy-4-methylpentanoic acid, 2-hydroxy-4-methylpentanedioic acid [Structure-based inference; Mass spectrometry]
Module Unk03 on DtxS1 (NRPS type1): adenylation selecting proline [Structure-based inference [PMID 22232661]]
Module Unk04 on DtxS1 (NRPS type1): adenylation selecting isoleucine, valine [Structure-based inference; Mass spectrometry]
Module Unk05 on DtxS1 (NRPS type1): adenylation selecting valine [Structure-based inference [PMID 22232661]]
Module Unk06 on DtxS1 (NRPS type1): adenylation selecting alanine [Structure-based inference [PMID 22232661]]

References: PMID 22232661, PMID 3268274, doi:10.1016/j.bcp.2013.05.022, doi:10.1016/1367-8280(94)90031-0